Ligand: Dihomo-gamma-linolenoylethanolamide
Organism: Homo sapiens

Receptors in cell-cell communication lists:
1. CNR1 (Cannabinoid receptor 1): listed by MetaLinksDB; metabolite binding; score 689